Cpeb4 (MGI:MGI:1914829)
GO-CAM causal activity model. Organism: Mus musculus.

Annotated activities:
- Cpeb4 has RNA binding [direct assay: PMID 17024188]
Other statements:
- Cpeb4 (located in synapse (part of Purkinje cell; part of cerebellum)) [direct assay: PMID 17024188]
- Cpeb4 (located in synapse (part of cerebellar granule cell; part of cerebellum)) [direct assay: PMID 17024188]